aceclofenac
organism not stated, Comparative Toxicogenomics Database, MeSH C056498

Aceclofenac results in increased expression of protein:
- ACAN (PMID 11950021)

Aceclofenac results in decreased expression of protein:
- IL6 (PMID 11950021)

Interactions in context:
- aceclofenac inhibits the reaction [IL1B results in increased expression of IL6 protein] (PMID 11950021)
